Signaling pathways in the pathogenesis of nasopharyngeal carcinoma (NPC)
Nasopharyngeal Carcinoma Signaling Pathway: An Update on Molecular Biomarkers. Warut Tulalamba, et al. Int J Cell Biol. 2012;2012:594681. PMC3303613, Figure 1

Overview of the signaling pathways in the pathogenesis of nasopharyngeal carcinoma (NPC). Initiation of upstream signaling proteins in the NPC development begins with LMP1. Subsequent induced activity of downstream proteins in several pathways such as β-catenin, NF-κB, and AP-1 leads to dysregulation of cell proliferation (cdk/cyclin protein), cell transformation (TERT), increase in angiogenesis (IL-8) and metastasis (E-cadherin, MMPs), and inhibition of apoptosis (Bcl-2, p53). Green arrows and red blunt-end arrows represent up- and downregulation, respectively.

Automatic matches of the figure's words to Homo sapiens gene names (unchecked): PTEN, DUSP6, CTNNB1, APC, CDK4, FOS, CDH1, EGFR, MYC, TERT
